Curated chemical-gene interactions, Comparative Toxicogenomics Database
Organism: Columbidae

The compound results in increased expression of mRNA:
- NFKB1, NOS2, PTGES (PMID 24134892)

Effects on cell and tissue processes:
- the compound results in decreased C-5 methylation of cytosine, in Cerebrum (PMID 24858076)
- the compound results in decreased C-5 methylation of cytosine, in Cerebellum (PMID 24858076)

Compound: avermectin (MeSH C019264)
